# References for The Mannose 6-Phosphate Receptor (M6PR) Family (TC 9.B.247)

Bilekova, S., B. Garcia-Colomer, A. Cebrian-Serrano, S. Schirge, K. Krey, M. Sterr, T. Kurth, S.M. Hauck, and H. Lickert. (2023). Inceptor facilitates acrosomal vesicle formation in spermatids and is required for male fertility. Front Cell Dev Biol 11: 1240039.
Dahms, N.M., L.J. Olson, and J.J. Kim. (2008). Strategies for carbohydrate recognition by the mannose 6-phosphate receptors. Glycobiology 18: 664-678.
Ikushima, H., Y. Munakata, T. Ishii, S. Iwata, M. Terashima, H. Tanaka, S.F. Schlossman, and C. Morimoto. (2000). Internalization of CD26 by mannose 6-phosphate/insulin-like growth factor II receptor contributes to T cell activation. Proc. Natl. Acad. Sci. USA 97: 8439-8444.
Liu, D., R. Huang, K. Yuan, J. Zhao, Z. Wang, Q. Yi, and J. Wang. (2023). Molecular characterization of a cation-dependent mannose-6-phosphate receptor gene in Crassostrea hongkongensis and its responsiveness in Vibrio alginolyticus infection. Fish Shellfish Immunol 108843. [Epub: Ahead of Print]
Olson, L.J. and N.M. Dahms. (2018). Cloning, Expression, and Purification of the Glycosylated Transmembrane Protein, Cation-Dependent Mannose 6-Phosphate Receptor, from Sf9 Cells Using the Baculovirus System. Methods Mol Biol 1722: 105-116.